Pathway figure: Genes comprising simple linearly ordered pathways operate in a network context
Paper: Moving toward a system genetics view of disease. Solveig K. Sieberts, et al. Mamm Genome. 2007 Jul;18(6-7):389-401. PMC1998874, F4
Text mining of the figure suggests these Homo sapiens genes: SMAD1, TGFBR1, SMAD9, SMAD7, SMAD4, SMAD6, SMAD3, SMAD2, TGFBR2, SMAD5

Caption: Genes comprising simple linearly ordered pathways operate in a network context. A The classic view of TGF-β signaling (Alberts ) involves Tgfbr2 as a key component. Tgfbr2 was recently identified and validated as an obesity susceptibility gene. B The genes comprising the TGF-β signaling pathway are correlated with hundreds of other genes in the liver network (Schadt et al. ) so that components of this pathway affect and are affected by many different parts of the network
